Organism: Photorhabdus laumondii subsp. laumondii (strain DSM 15139 / CIP 105565 / TT01) (Photorhabdus luminescens subsp. laumondii)

Sub-pathway: phosphatidylethanolamine from CDP-diacylglycerol
Step 2 of 2: Phosphatidylserine decarboxylase proenzyme, gene psd (plu4597), UniProt Q7MYS6, EC 4.1.1.65
  a 1,2-diacyl-sn-glycero-3-phospho-L-serine + H(+) = a 1,2-diacyl-sn-glycero-3-phosphoethanolamine + CO2 [RHEA:20828]
  Cofactors: pyruvate
  Location: Cell membrane; Peripheral membrane protein
  Function: Catalyzes the formation of phosphatidylethanolamine (PtdEtn) from phosphatidylserine (PtdSer).
  Evidence for the pathway: by sequence model

Pathway: phosphatidylethanolamine biosynthesis (phospholipid metabolism) in Photorhabdus laumondii subsp. laumondii (strain DSM 15139 / CIP 105565 / TT01) (Photorhabdus luminescens subsp. laumondii).
